A glycan

Properties
Mass: 6736.2 (Asn)
Composition: (Gal)12 (GlcNAc)14 (LFuc)6 (Man)3 (Neu5Ac)2 (Asn)1

The glycan described above: (Gal)12 (GlcNAc)14 (LFuc)6 (Man)3 (Neu5Ac)2 (Asn)1
KEGG glycan G11846

Cross-references
CCSD
GlyTouCan: G43873MM
JCGGDB: JCGG-STR000375
